Klf13 (MGI:MGI:1354948)
Organism: Mus musculus
Type: Gene Ontology causal activity model

Annotated activities:
- Klf13 has DNA binding [PMID 15820306]
- Klf13 acts causally upstream of or within positive regulation of transcription by RNA polymerase II [PMID 10642511]
- Klf13 acts causally upstream of or within transcription by RNA polymerase II [PMID 11087666]
- Klf13 acts causally upstream of or within regulation of transcription by RNA polymerase II [PMID 10642511]